Sarma2012 - Interaction topologies of MAPK cascade (M1_K2_USEQ) (BioModels MODEL1204280017)

Publication: PMID 22748295

Sarma2012 - Interaction topologies of MAPK cascade (M1_K2_USEQ)
The paper presents the various interaction topologies between the kinases and phosphatases of MAPK cascade. They are represented as M1, M2, M3 and M4. The kinases of the cascades are MKKK, MKK and MK, and Phos1, Phos2 and Phos3 are phosphatases of the system. All three kinases in a M1 type network have specific phosphatases Phos1, Phos2 and Phos3 for the dephosphorylation process. In a M2 type system, kinases MKKK and MKK are dephosphorylated by Phos1 and MK is dephosphorylated by Phos2. The architecture of system like M3 is such that MKKK gets dephosphorylated by Phos1, whereas Phos2 dephosphorylates both MKK and MK. Finally, the MAPK cascade exhibiting more complex design of interaction such as M4 is such that MKKK and MKK are dephosphorylated by Phos1 whereas MKK and MK are dephosphorylated by Phos2. In addition, as it is plausible that the kinases can sequester their respective phosphatases by binding to them, this is considered in the design of the systems (PSEQ-sequestrated system; USEQ-Unsequestrated system). The robustness of different interaction designs of the systems is checked, considering both MichaelisMenten type kinetics (K1) and elementary mass action kinetics (K2). In the living systems, the MAPK cascade transmit both short and long duration signals where short duration signals trigger proliferation and long duration signals trigger cell differentiation. These signal variants are considered to interpret the systems behaviour. It is also tested how the robustness and signal response behaviour of K2 models are affected when K2 assumes quasi steady state (QSS). The combinations of the above variants resulted in 40 models (MODEL1204280001-40). All these 40 models are available from BioModels Database .
Models that correspond to type M4 with mass-action kinetics K2, in four condition 1) USEQ [ MODEL1204280020 - M4_K2_USEQ], 2) PSEQ [ MODEL1204280024 - M4_K2_PSEQ], 3) QSS_USEQ [ MODEL1204280036 - M4_K2_QSS_USEQ] and 4) QSS_PSEQ [ MODEL1204280040 - M4_K2_QSS_PSEQ] are available from the curated branch. The remaining 36 models can be accessed from the non-curated branch.
This model [ MODEL1204280017 - M1_K2_USEQ] correspond to type M1 with mass action kinetics K2, in USEQ (Unsequestrated ) condition. This model can accessed from the non-curated branch of BioModels Database .
This model is described in the article:
Different designs of kinase-phosphatase interactions and phosphatase sequestration shapes the robustness and signal flow in the MAPK cascade.
Sarma U, Ghosh I.
BMC Syst Biol. 2012 Jul 2;6(1):82.
Abstract:
ABSTRACT:
BACKGROUND: The three layer mitogen activated protein kinase (MAPK) signaling cascade exhibits different designs of interactions between its kinases and phosphatases. While the sequential interactions between the three kinases of the cascade are tightly preserved, the phosphatases of the cascade, such as MKP3 and PP2A, exhibit relatively diverse interactions with their substrate kinases. Additionally, the kinases of the MAPK cascade can also sequester their phosphatases. Thus, each topologically distinct interaction design of kinases and phosphatases could exhibit unique signal processing characteristics, and the presence of phosphatase sequestration may lead to further fine tuning of the propagated signal. RESULTS:
We have built four models of the MAPK cascade, each model with identical kinase-kinase interactions but unique kinases-phosphatases interactions. Our simulations unravelled that MAPK cascade's robustness to external perturbations is a function of nature of interaction between its kinases and phosphatases. The cascade's output robustness was enhanced when phosphatases were sequestrated by their target kinases. We uncovered a novel implicit/hidden negative feedback loop from the phosphatase MKP3 to its upstream kinase Raf-1, in a cascade resembling the B cell MAPK cascade. Notably, strength of the feedback loop was reciprocal to the strength of phosphatases' sequestration and stronger sequestration abolished the feedback loop completely. An experimental method to verify the presence of the feedback loop is also proposed. We further showed, when the models were activated by transient signal, memory (total time taken by the cascade output to reach its unstimulated level after removal of signal) of a cascade was determined by the specific designs of interaction among its kinases and phosphatases. CONCLUSIONS:
Differences in interaction designs among the kinases and phosphatases can differentially shape the robustness and signal response behaviour of the MAPK cascade and phosphatase sequestration dramatically enhances the robustness to perturbations in each of the cascade. An implicit negative feedback loop was uncovered from our analysis and we found that strength of the negative feedback loop is reciprocally related to the strength of phosphatase sequestration. Duration of output phosphorylation in response to a transient signal was also found to be determined by the individual cascade's kinase-phosphatase interaction design.

Compartments: compartment (size 1)

Species
- MK: symbol species_1; initial 1200
- MKK-PP: symbol species_2; initial 0
- MK_MKK-PP: symbol species_3; initial 0
- MK-P: symbol species_4; initial 0
- MK-P_MKK-PP: symbol species_5; initial 0
- MK-PP: symbol species_6; initial 0
- MKK: symbol species_7; initial 1200
- MKKK-P: symbol species_8; initial 0
- MKK_MKKK-P: symbol species_9; initial 0
- MKK-P: symbol species_10; initial 0
- MKK-P_MKKK-P: symbol species_11; initial 0
- MKK-PP_P2: symbol species_12; initial 0
- P2: symbol species_13; initial 100
- MK-PP_P3: symbol species_14; initial 0
- P3: symbol species_15; initial 200
- MK-P_P3: symbol species_16; initial 0
- MK_P3: symbol species_17; initial 0
- MKK-P_P2: symbol species_18; initial 0
- MKK_P2: symbol species_19; initial 0
- MKKK: symbol species_20; initial 300
- MKKK_Sig: symbol species_21; initial 0
- Sig: symbol species_22; initial 10
- MKKK-P_P1: symbol species_23; initial 0
- P1: symbol species_24; initial 100
- MKKK_P1: symbol species_25; initial 0

Reactions
1. 15: MK + MKK-PP <=> MK_MKK-PP
   modifiers: MK, MKK-PP, MK_MKK-PP
   rate = compartment_1 * (k1 * species_1 * species_2 - k2 * species_3)
   with k1 = 0.02, k2 = 1
2. 16: MK_MKK-PP => MK-P + MKK-PP
   modifier: MK_MKK-PP
   rate = compartment_1 * k1 * species_3
   with k1 = 0.01
3. 17: MK-P + MKK-PP <=> MK-P_MKK-PP
   modifiers: MK-P, MKK-PP, MK-P_MKK-PP
   rate = compartment_1 * (k1 * species_4 * species_2 - k2 * species_5)
   with k1 = 0.032, k2 = 1
4. 18: MK-P_MKK-PP => MK-PP + MKK-PP
   modifier: MK-P_MKK-PP
   rate = compartment_1 * k1 * species_5
   with k1 = 15
5. 19: MK-PP + P3 <=> MK-PP_P3
   modifiers: MK-PP, P3, MK-PP_P3
   rate = compartment_1 * (k1 * species_6 * species_15 - k2 * species_14)
   with k1 = 0.045, k2 = 1
6. 20: MK-PP_P3 => MK-P + P3
   modifier: MK-PP_P3
   rate = compartment_1 * k1 * species_14
   with k1 = 0.092
7. 21: MK-P + P3 <=> MK-P_P3
   modifiers: MK-P, P3, MK-P_P3
   rate = compartment_1 * (k1 * species_4 * species_15 - k2 * species_16)
   with k1 = 0.01, k2 = 1
8. 22: MK-P_P3 => MK + P3
   modifier: MK-P_P3
   rate = compartment_1 * k1 * species_16
   with k1 = 0.086
9. 23: MK_P3 <=> MK + P3
   modifiers: MK_P3, MK, P3
   rate = compartment_1 * (k1 * species_17 - k2 * species_1 * species_15)
   with k1 = 0, k2 = 0
10. 6: MKK + MKKK-P <=> MKK_MKKK-P
   modifiers: MKK, MKKK-P, MKK_MKKK-P
   rate = compartment_1 * (k1 * species_7 * species_8 - k2 * species_9)
   with k1 = 0.02, k2 = 1
11. 7: MKK_MKKK-P => MKK-P + MKKK-P
   modifier: MKK_MKKK-P
   rate = compartment_1 * k1 * species_9
   with k1 = 0.01
12. 8: MKK-P + MKKK-P <=> MKK-P_MKKK-P
   modifiers: MKK-P, MKKK-P, MKK-P_MKKK-P
   rate = compartment_1 * (k1 * species_10 * species_8 - k2 * species_11)
   with k1 = 0.032, k2 = 1
13. 9: MKK-P_MKKK-P => MKK-PP + MKKK-P
   modifier: MKK-P_MKKK-P
   rate = compartment_1 * k1 * species_11
   with k1 = 15
14. 10: MKK-PP + P2 <=> MKK-PP_P2
   modifiers: MKK-PP, P2, MKK-PP_P2
   rate = compartment_1 * (k1 * species_2 * species_13 - k2 * species_12)
   with k1 = 0.045, k2 = 1
15. 11: MKK-PP_P2 => MKK-P + P2
   modifier: MKK-PP_P2
   rate = compartment_1 * k1 * species_12
   with k1 = 0.092
16. 12: MKK-P + P2 <=> MKK-P_P2
   modifiers: MKK-P, P2, MKK-P_P2
   rate = compartment_1 * (k1 * species_10 * species_13 - k2 * species_18)
   with k1 = 0.01, k2 = 1
17. 13: MKK-P_P2 => MKK + P2
   modifier: MKK-P_P2
   rate = compartment_1 * k1 * species_18
   with k1 = 0.086
18. 14: MKK_P2 <=> MKK + P2
   modifiers: MKK_P2, MKK, P2
   rate = compartment_1 * (k1 * species_19 - k2 * species_7 * species_13)
   with k1 = 0, k2 = 0
19. 1: MKKK + Sig <=> MKKK_Sig
   modifiers: MKKK, Sig, MKKK_Sig
   rate = compartment_1 * (k1 * species_20 * species_22 - k2 * species_21)
   with k1 = 0.02, k2 = 1
20. 2: MKKK_Sig => MKKK-P + Sig
   modifier: MKKK_Sig
   rate = compartment_1 * k1 * species_21
   with k1 = 1
21. 3: MKKK-P + P1 <=> MKKK-P_P1
   modifiers: MKKK-P, P1, MKKK-P_P1
   rate = compartment_1 * (k1 * species_8 * species_24 - k2 * species_23)
   with k1 = 0.02, k2 = 1
22. 4: MKKK-P_P1 => MKKK + P1
   modifier: MKKK-P_P1
   rate = compartment_1 * k1 * species_23
   with k1 = 0.086
23. 5: MKKK_P1 <=> MKKK + P1
   modifiers: MKKK_P1, MKKK, P1
   rate = compartment_1 * (k1 * species_25 - k2 * species_20 * species_24)
   with k1 = 0, k2 = 0

Parameters
parameter_1 (quantity_1) = 0